Protein complexes predicted from mass spectrometry experiments, hu.MAP 3.0, confidence level 1 of 6 (1 is the highest)
Organism: Homo sapiens
Each line gives the genes, then the name.

CCN6, DDX47 -> Complex 04320.1
EZR, MSN, RDX -> Complex 04321.1
ORC1, PHIP, BRWD1 -> Complex 04322.1
RNPEPL1, DKK4 -> Complex 04323.1
MEIOC, AHR, TTC38, IQCN -> Complex 04324.1
HDAC3, TBL1X, NCOR1, GPS2, ANKRD11, WDR87, TBL1Y, TBL1XR1, SETD5 -> Complex 04325.1
GRHL2, GRHL1 -> Complex 04326.1
G3BP1, CAPRIN1, LSG1 -> Complex 04327.1
NPTX2, UBASH3B -> Complex 04328.1
CD74, ROPN1L -> Complex 04329.1
GOLGA6L6, GOLGA6L2 -> Complex 04330.1
ABCC12, ABCC11 -> Complex 04331.1
ARSI, SUMF2 -> Complex 04332.1
RPL14, BAZ1B -> Complex 04333.1
KIF1C, SARNP -> Complex 04334.1
PDE1A, PDE1B, PDE1C -> Complex 04335.1
S100PBP, PCED1A -> Complex 04336.1
NUCB2, NUCB1, PRXL2B -> Complex 04337.1
GLRX3, NUBP1, CIAPIN1, Q9H3K6, NDOR1 -> Complex 04338.1
NKTR, ZNF311 -> Complex 04339.1
DHDDS, NUS1 -> Complex 04340.1
ATE1, LINGO2, QKI -> Complex 04341.1
ZNF576, ZBTB40 -> Complex 04342.1
ABCC5, SLC30A2 -> Complex 04343.1
RAMP3, VSNL1, FIBCD1, SMIM20, PIGL -> Complex 04344.1
EML3, FAM117B, TLK2, GLCCI1, SECISBP2L -> Complex 04345.1
BIRC5, CDCA8, INCENP -> Complex 04346.1
MBTPS2, IL17RC, OR6T1 -> Complex 04347.1
RBP7, PRELID1 -> Complex 04348.1
GLG1, UST -> Complex 04349.1
CORT, HS3ST1, LCN6, ST8SIA2 -> Complex 04350.1
DEK, RTCB -> Complex 04351.1
ZNF200, TASOR2, MPHOSPH8, TASOR -> Complex 04352.1
DVL1, ZNF74 -> Complex 04353.1
EPHA4, CPA5 -> Complex 04354.1
MCIDAS, E2F3, E2F1, TFDP2, E2F2, E2F5 -> Complex 04355.1
GTF2A1, GTF2A2, TBPL1, TAF7L, TAF8 -> Complex 04356.1
ANGPT1, ANGPT4 -> Complex 04357.1
EVPLL, HTR2C -> Complex 04358.1
ZNF557, ZNF558 -> Complex 04359.1
